Uncharacterized protein YcbL (ycbL, b0927, UniProt P75849)

Organism: Escherichia coli K-12 MG1655
EC: 3.1.2.6
General function: metal ion binding

Gene Ontology
Function: hydrolase activity; metal ion binding